A glycan

Properties:
- Mass: 326.3
- Composition: (LFuc)1 (Man)1

This glycan is (LFuc)1 (Man)1.
KEGG glycan G10028

Cross-references:
- CCSD
- GlyTouCan: G49385PG
- JCGGDB: JCGG-STR015115
